One subsystem of iNF517, a genome-scale metabolic model of Lactococcus lactis subsp. cremoris MG1363: 4 reactions and 4 genes.

- CoA + R Mevalonate + 2 NADP+ <-> 2 H+ + Hydroxymethylglutaryl CoA + 2 NADPH in the cytosol. Hydroxymethylglutaryl CoA reductase (EC 1.1.1.34), encoded by LLMG_RS04750.
- ATP + R Mevalonate -> R 5 Phosphomevalonate + ADP + H+ in the cytosol. Mevalonate kinase  atp (EC 2.7.1.36), encoded by LLMG_RS02170.
- R 5 Phosphomevalonate + ATP -> R 5 Diphosphomevalonate + ADP in the cytosol. Phosphomevalonate kinase (EC 2.7.4.2), encoded by LLMG_RS02180.
- R 5 Diphosphomevalonate + ATP -> ADP + CO2 + Isopentenyl diphosphate + Phosphate in the cytosol. Diphosphomevalonate decarboxylase (EC 4.1.1.33), encoded by LLMG_RS02175.

Genes: LLMG_RS02175, LLMG_RS04750, LLMG_RS02170, LLMG_RS02180

Subsystem: Sterol Biosynthesis